Pathway figure: Long non-coding RNA H19 in the development of osteoporosis
Paper: Role of long non-coding RNA H19 in the development of osteoporosis. Senxiang Chen, et al. Mol Med. 2021;27:122. PMC8480040, F2
Possible Homo sapiens genes, matched automatically to the figure's text: H19, PTK2, MSC, FOXC2, JAG2, JAG1, CTNNB1, RUNX2, DKK4, SMAD3, MIR675

Caption: Mechanism of H19 regulating osteogenic differentiation. (1) H19 Promotes osteoblast differentiation via the TGF-β1/Smad3/HDAC signaling pathway by deriving miR-675. (2) H19 regulates the Notch signaling pathway by regulating downstream miRNA expression ligands to promote the osteogenic differentiation of MSCs induced by BMP9 (3) H19 is the miRNA sponge of miR141 and miR22, which antagonizes the negative regulatory effects of two miRNAs on the Wnt/βcatenin pathway. (4) H19 targets DKK4 to halt its inhibitory effect on the Wnt signaling pathway and osteogenic function. (5) miR-138 sponge reduces the expression of PTK2 gene by competitively binding with H19, promotes FAK expression, and induces osteogenic differentiation of MSCs. (6) H19 promotes the proliferation of osteoblasts by inhibiting the expression of p53. (7) The combination of H19 and Foxc2 synergistically promotes the osteogenic differentiation of bone marrow mesenchymal stem cells
